Caption: T cell senescence can occur via multiple mechanisms within the tumor microenvironment. Tregs, through glucose metabolic competition and transfer of cAMP produced by tumors, can induce CD8+ T cell senescence, as can other metabolites produced by tumor cells, such as adenosine. Repeated antigen stimulation and external factors such as chemotherapeutic and radiation therapy also induce premature senescence. A key molecular pathway involved in CD8+ T cell senescence induction is non-canonical signaling through p38-MAPK.
Paper: Senescent Tumor CD8+ T Cells: Mechanisms of Induction and Challenges to Immunotherapy. Wei Liu, et al. Cancers (Basel). 2020 Oct;12(10):2828. PMC7601312, Figure 2
Pathway figure: T cell senescence can occur via multiple mechanisms within the tumor microenvironment
